Reaction class: C1x-C8x:*-*:C1y+C8y-C8y+C8y; C1y-C8y:*-*:C1x+C2y+O1a-C8x+C8y+O1a; C8x-C1x:*-*:C8y+C8y-C1z+C5x; C8x-C1x:*-*:C8y+C8y-C1z+C8y; C8y-C1z:*-O1a:C1a+C8x+C8x-C1a+C1x+C1x; C8y-C5x:*-*:C8x+C8y+O1a-C1x+C8y+O5x
KEGG reaction class RC02489 (atom-type changes at the reaction centre, the different atoms and the matched atoms)

Substrate-product pairs
- Rabelomycin / 11-Deoxylandomycinone

Reactions
- Rabelomycin <=> 11-Deoxylandomycinone (R09346)
